A drug

[Properties]
Formula: C32H40N4O5S
Exact mass: 592.2719
Mol weight: 592.75

[Efficacy]
Antihypertensive

[Diseases]
Immunoglobulin A nephropathy

[Targets]
AGTR1
EDNRA

[Pathways of the targets]
Calcium signaling pathway (hsa04020)
cGMP-PKG signaling pathway (hsa04022)
Neuroactive ligand-receptor interaction (hsa04080)
Vascular smooth muscle contraction (hsa04270)

[Metabolism]
Enzyme: CYP3A

[Class]
Metabolizing enzyme substrate
DG01633  CYP3A/CYP3A4 substrate

This drug is Sparsentan (JAN/USAN/INN).
KEGG drug D11776
Also called: Filspari (TN)

[Classification]
Anatomical Therapeutic Chemical (ATC) classification > C CARDIOVASCULAR SYSTEM > C09 AGENTS ACTING ON THE RENIN-ANGIOTENSIN SYSTEM > C09X OTHER AGENTS ACTING ON THE RENIN-ANGIOTENSIN SYSTEM > C09XX Other agents acting on the renin-angiotensin system > C09XX01 Sparsentan
USP drug classification > Cardiovascular Agents > Cardiovascular Agents, Other > Sparsentan
Drug groups > Metabolizing enzyme substrate > DG01633  CYP3A/CYP3A4 substrate
Target-based classification of drugs > G Protein-coupled receptors > Rhodopsin family > Angiotensin > AGTR1
Target-based classification of drugs > G Protein-coupled receptors > Rhodopsin family > Endothelin > EDNRA
New drug approvals in the USA [br08319.html] > New molecular entities and new therapeutic biological products
New drug approvals in Europe [br08329.html] > European public assessment reports (EPAR) authorised medicine
New drug approvals in the USA, Europe and Japan [br08328.html] > Approval dates by FDA, EMA and PMDA
Drug metabolizing enzymes and transporters [br08309.html] > Drug metabolizing enzymes

[Comment]
Treatment of hypertension
ATC code: C09XX01
Product: D11776<US>

[Cross-references]
CAS: 254740-64-2
PubChem: 405226642
